Polypeptide chain elongation in Methylobacillus flagellatus (strain ATCC 51484 / DSM 6875 / VKM B-1610 / KT)

Class: Protein biosynthesis

Member: Elongation factor P, gene efp (Mfla_1755), UniProt Q1H0G4
  Location: Cytoplasm
  Function: Involved in peptide bond synthesis. Stimulates efficient translation and peptide-bond synthesis on native or reconstituted 70S ribosomes in vitro. Probably functions indirectly by altering the affinity of the ribosome for aminoacyl-tRNA, thus increasing their reactivity as acceptors for peptidyl transferase.
  Evidence for the pathway: by sequence model
